Curated chemical-gene interactions, Comparative Toxicogenomics Database
Organism: Bos taurus

Effects on cell and tissue processes:
- the compound results in increased hydrogen peroxide biosynthetic process, in Retina, Rod Cell Outer Segment (PMID 25917043)

Compound: Succinic Acid (MeSH D019802)
